ADIPOR1 (adiponectin receptor 1)
Homo sapiens, PhosphoSitePlus regulatory sites

Protein type: Membrane protein, integral; Membrane protein, multi-pass
UniProt: Q96A54

Modified sites with a known effect (1):
- S205 phosphorylation: EKVSRTFsKLDYSGI | domain HlyIII | function: protein degradation; molecular association, regulation; phosphorylation | process: endocytosis, induced; apoptosis, inhibited; signaling pathway regulation | protein binding: LAMP2 (induced); RAB5A (induced) | note: inhibits APN signaling, resulting in inhibition of ERK, AMPK and ACC phosphorylation | PMID 35611695
